MNXR179381: NITRATE-REDUCTASE-(NADH)-RXN

Reaction: nitrite + NAD(+) = NADH + nitrate
Not balanced or not checked.
Compounds:
- nitrite (MNXM107; chebi:16301), NO2, charge -1, SMILES O=N[O-]
- NAD(+) (MNXM8; chebi:57540), C21H26N7O14P2, charge -1, SMILES NC(=O)C1=CC=C[N+]([C@@H]2O[C@H](COP(=O)([O-])OP(=O)([O-])OC[C@H]3O[C@@H](N4C=NC5=C4N=CN=C5N)[C@H](O)[C@@H]3O)[C@@H](O)[C@H]2O)=C1
- NADH (MNXM10; chebi:57945), C21H27N7O14P2, charge -2, SMILES NC(=O)C1=CN([C@@H]2O[C@H](COP(=O)([O-])OP(=O)([O-])OC[C@H]3O[C@@H](N4C=NC5=C4N=CN=C5N)[C@H](O)[C@@H]3O)[C@@H](O)[C@H]2O)C=CC1
- nitrate (MNXM732398; chebi:17632), NO3, charge -1, SMILES O=[N+]([O-])[O-]

The same reaction in each source database:
- ModelSEED rxn30739 (NITRATE-REDUCTASE-(NADH)-RXN; reac_527): NADH + Nitrate = NAD + Nitrite
